Pathway: 1,6-anhydro-N-acetylmuramate degradation
Organism: Shigella flexneri

Class: Amino-sugar metabolism

Member: Anhydro-N-acetylmuramic acid kinase, gene anmK (SF1667), UniProt Q83KX8, EC 2.7.1.170
  1,6-anhydro-N-acetyl-beta-muramate + ATP + H2O = N-acetyl-D-muramate 6-phosphate + ADP + H(+) [RHEA:24952]
  Evidence for the pathway: by sequence model
Member: N-acetylmuramic acid 6-phosphate etherase, gene murQ (SF2481), UniProt Q83QN4, EC 4.2.1.126
  N-acetyl-D-muramate 6-phosphate + H2O = N-acetyl-D-glucosamine 6-phosphate + (R)-lactate [RHEA:26410]
  Evidence for the pathway: by sequence model
